Reaction: citrate (MNXM1107752) [side 1] + phosphoenolpyruvate (MNXM73) [side 2] = citrate (MNXM1107752) [side 2] + phosphoenolpyruvate (MNXM73) [side 1]
Mass and charge balanced. Transport between compartments.

The same reaction in each source database:
- BiGG: Phosphoenolpyruvate [cytosol] + Citrate [mitochondrion] = Citrate [cytosol] + Phosphoenolpyruvate [mitochondrion]
- Rhea: phosphoenolpyruvate(in) + citrate(out) = phosphoenolpyruvate(out) + citrate(in)
- ModelSEED: Phosphoenolpyruvate [outside] + Citrate [inside] = Phosphoenolpyruvate [inside] + Citrate [outside]
- VMH: Citrate [cytosol] + Phosphoenolpyruvate [mitochondrion] => Phosphoenolpyruvate [cytosol] + Citrate [mitochondrion]

Names: Citrate transport mitochondrial; Tricarboxylate transport protein; CTP1_2

Source identifiers: BiGG CITtbm, Rhea 72487, ModelSEED rxn09778, VMH CITtbm
MetaNetX MNXR96754
